Hyal2 (MGI:MGI:1196334)
GO-CAM causal activity model. Organism: Mus musculus.

Annotated activities:
- Hyal2 acts causally upstream of or within positive regulation of extrinsic apoptotic signaling pathway [direct assay: PMID 19366691]
- Hyal2 acts causally upstream of or within multicellular organismal-level iron ion homeostasis [mutant phenotype: PMID 18772348]
- Hyal2 acts causally upstream of or within hematopoietic progenitor cell differentiation [mutant phenotype: PMID 18772348]
- Hyal2 acts causally upstream of or within skeletal system morphogenesis [mutant phenotype: PMID 18772348]